heat stable toxin (E coli)
Homo sapiens, Comparative Toxicogenomics Database, MeSH C034151

Heat stable toxin (E coli) results in decreased phosphorylation of protein:
- MAPK1, MAPK3, MYC (PMID 17828804)

Heat stable toxin (E coli) results in decreased expression of protein:
- VCAM1, VEGFA (PMID 17828804)

Interactions in context:
- KT 5823 affects the reaction [heat stable toxin (E coli) results in decreased phosphorylation of MAPK1 protein] (PMID 17828804)
- KT 5823 affects the reaction [heat stable toxin (E coli) results in decreased phosphorylation of MAPK3 protein] (PMID 17828804)
- KT 5823 affects the reaction [heat stable toxin (E coli) results in decreased phosphorylation of MYC protein] (PMID 17828804)
- 6-anilino-5,8-quinolinedione inhibits the reaction [heat stable toxin (E coli) results in decreased expression of VEGFA protein] (PMID 17828804)

Effects on cell and tissue processes:
- [2-(2-amino-3-methoxyphenyl)-4H-1-benzopyran-4-one co-treated with heat stable toxin (E coli)] results in decreased cell population proliferation, in Colon, Cell Line, Tumor (PMID 17828804)
- 6-anilino-5,8-quinolinedione inhibits the reaction [heat stable toxin (E coli) results in decreased cell population proliferation], in Colon, Cell Line, Tumor (PMID 17828804)
- heat stable toxin (E coli) results in decreased cell population proliferation, in Colon, Cell Line, Tumor (PMID 17828804)
- KT 5823 inhibits the reaction [heat stable toxin (E coli) results in decreased cell population proliferation], in Colon, Cell Line, Tumor (PMID 17828804)
